Curated chemical-gene interactions, Comparative Toxicogenomics Database
Organism: Mus musculus

Effects on cell and tissue processes:
- F3 protein promotes the reaction [[[Monocrotaline co-treated with Lipopolysaccharides] results in increased lipoprotein oxidation] which results in increased abundance of the compound], in Liver (PMID 22407844)
- F3 protein promotes the reaction [[[Monocrotaline co-treated with Lipopolysaccharides] results in increased lipoprotein oxidation] which results in increased abundance of the compound], in Plasma (PMID 22407844)
- [[Monocrotaline co-treated with Lipopolysaccharides] results in increased lipoprotein oxidation] which results in increased abundance of the compound, in Liver (PMID 22407844)
- [[Monocrotaline co-treated with Lipopolysaccharides] results in increased lipoprotein oxidation] which results in increased abundance of the compound, in Plasma (PMID 22407844)

Compound: malondialdehyde-low density lipoprotein, mouse (MeSH C502964)
